Caption: Critical interactions between complement and antigen presenting cells. Macrophages and immature dendritic cells produce all of the components of the classical and alternative pathways of complement activation. In addition, they express receptors for C1q, C3b, iC3b, C3a, C5a and the Fc segment of antibodies. (A) C1q is critical to the recognition and clearance of apoptotic cells by macrophages and dendritic cells. The production of C3, factor B and factor D can result in deposition of C3bBb on the cell surface, which can cleave more C3b to form C3bBbC3b, the C5 convertase of the alternative pathway. This C5 convertase or other serine proteases produced by macrophages can cleave C5 into C5a and C5b. A feedback loop between C5a and FcR exists, in which C5 synthesis and cleavage is upregulated by antibodies engaging FcγRIII. Binding of the resultant C5a to receptors on macrophages in turn upregulates FcγRIII and downregulates the inhibitory FcγRIIB. (B) Complement regulatory proteins on macrophages and dendritic cells modulate interactions with T and B cells. Decay accelerating factor (DAF; CD55) is a glycosylphosphatidylinositol-anchored membrane regulator that accelerates the dissociation of Bb from C3b. This limits the amount of C3b bound to the surface of antigen presenting cells. Membrane co-factor protein (MCP; CD46) is a type 1 transmembrane glycoprotein that regulates complement by acting as a co-factor for factor I to cleave C3b into enzymatically inactive iC3b and then C3d. DAF and MCP are also expressed by T cells and modulate their responses. As the result of alternative splicing, MCP is expressed with two different cytoplasmic tails that modulate T cell responses divergently.
Paper: New concepts of complement in allorecognition and graft rejection. Barbara A. Wasowska, et al. Cell Immunol. ;248(1):18-30. PMC2139895, F1
Pathway figure: Critical interactions between complement and antigen presenting cells
